Pald1 (MGI:MGI:1351623)
GO-CAM causal activity model. Organism: Mus musculus.

Other statements:
- Pald1 (located in cytosol) [sequence orthology: GO_REF:0000008]